med to comZ operon
Bacillus subtilis 168, SubtiWiki

Genes in order:
1. med (BSU_11300): positive regulator of comK
2. comZ (BSU_11310): unknown

Sigma factor: sigA, sigE
Repressed by: spo0A
